NUP62CL (nucleoporin 62kDa C-terminal like)
Signalling relations curated in SPIKE. Organism: Homo sapiens.

- Interacts with: OGT (Y2H) [PMID 17145710]